One subsystem of RECON1, a genome-scale metabolic model of Homo sapiens: 2 reactions and 4 genes.

1. Heme oxygenase 1, EC 1.14.99.3
   5 H+ + 3 NADPH + 3 O2 + Protoheme -> Biliverdin cytosol + Carbon monoxide + Fe2+ + 3 H2O + 3 NADP+  (cytosol)
   Genes: HMOX2 or HMOX1
   MetaNetX MNXR100681

2. Nad(p)h biliverdin reductase, EC 1.3.1.24
   Biliverdin cytosol + H+ + NADPH -> Bilirubin cytosol + NADP+  (cytosol)
   Genes: BLVRB or BLVRA
   Rhea 15794, 15795; KEGG R02393; MetaNetX MNXR96259

Subsystem: Heme Degradation